# ATPase C chain
Organism: Homo sapiens
Source: UniProt family, family

Members (3):
1. ATP5MC1, ATP5MC2, ATP5MC3